Reaction: 4-aminobutanoate (MNXM192) + H(+) (MNXM1) + CoA (MNXM727276) = 4-aminobutanoyl-CoA (MNXM4359) + H2O (WATER)
Mass and charge balanced.
Compounds:
- 4-aminobutanoate (MNXM192; chebi:59888), C4H9NO2, charge 0, SMILES [NH3+]CCCC(=O)[O-]
- H(+) (MNXM1; mnx:PROTON), H, charge 1, SMILES [H+]
- CoA (MNXM727276; chebi:57287), C21H32N7O16P3S, charge -4, SMILES CC(C)(COP(=O)([O-])OP(=O)([O-])OC[C@H]1O[C@@H](N2C=NC3=C2N=CN=C3N)[C@H](O)[C@@H]1OP(=O)([O-])[O-])[C@@H](O)C(=O)NCCC(=O)NCCS
- 4-aminobutanoyl-CoA (MNXM4359; chebi:57352), C25H40N8O17P3S, charge -3, SMILES CC(C)(COP(=O)([O-])OP(=O)([O-])OC[C@H]1O[C@@H](N2C=NC3=C2N=CN=C3N)[C@H](O)[C@@H]1OP(=O)([O-])[O-])[C@@H](O)C(=O)NCCC(=O)NCCSC(=O)CCC[NH3+]
- H2O (WATER; mnx:WATER), H2O, charge 0, SMILES [H]O[H]

The same reaction in each source database:
- MetaCyc: 4-aminobutanoyl-coA + H2O => 4-aminobutanoate + coenzyme A + H+

Names: 4-acetamidobutyryl-CoA deacetylase
EC numbers: 3.5.1.51 (4-acetamidobutyryl-CoA deacetylase)
Source identifiers: MetaCyc RXN-21419
MetaNetX MNXR193114
